Clavaldehyde dehydrogenase (car)

Organism: not recorded

Reactions catalysed
Clavulanate-9-aldehyde + NADPH + Hydrogen Ion <=> Clavulanic acid + NADP